Complex: SNARE complex (Stx5, Ykt6, Gosr1, Bet1)
Organism: Rattus norvegicus
Source: CORUM 5.0

Subunits:
1. Bet1l
2. Gosr1
3. Stx5
4. Ykt6